2-oxoglutaramate amidase
Rhea reaction RHEA:32963

Enzyme classification: EC 3.5.1.111, 2-oxoglutaramate amidase; EC 3.5.1.3, omega-amidase
Equation: 2-oxoglutaramate + H2O = 2-oxoglutarate + NH4(+)
Left side:
- 2-oxoglutaramate: CHEBI:16769; formula C5H6NO4, charge -1; SMILES NC(=O)CCC(=O)C(=O)[O-]
- H2O [water]: CHEBI:15377; formula H2O, charge 0; SMILES O
Right side:
- 2-oxoglutarate [2-oxoglutarate(2−)]: CHEBI:16810; formula C5H4O5, charge -2; SMILES O=C([O-])CCC(=O)C(=O)[O-]
- NH4(+) [ammonium]: CHEBI:28938; formula H4N, charge 1; SMILES [NH4+]
Reaction SMILES (left to right): NC(=O)CCC(=O)C(=O)[O-].[H]O[H]>>O=C([O-])CCC(=O)C(=O)[O-].[H][N+]([H])([H])[H]
Status: approved, chemically balanced.
Gene Ontology function: GO:0106008 2-oxoglutaramate amidase activity
Cross-references: MetaCyc RXN-13072; KEGG R00269
Specific form of: a monoamide of a dicarboxylate + H2O = a dicarboxylate + NH4(+) (RHEA:11716)

Enzymes curated in Swiss-Prot (11 proteins, 10 organisms):
- Homo sapiens (Human): NIT2, Omega-amidase NIT2 (Q9NQR4; physiological direction left-to-right; experimental; PMID:19595734, PMID:22674578)
- Mus musculus (Mouse): Nit2, Omega-amidase NIT2 (Q9JHW2; physiological direction left-to-right; experimental; PMID:19596042, PMID:28373563)
- Paenarthrobacter nicotinovorans (Arthrobacter nicotinovorans): 2-oxoglutaramate amidase (Q93NG1; experimental; PMID:21288482)
- Rattus norvegicus (Rat): Nit2, Omega-amidase NIT2 (Q497B0; physiological direction left-to-right; experimental; PMID:19595734)
- Bacillus subtilis (strain 168): mtnU, 2-oxoglutaramate amidase (O31664; curator inference; PMID:24837359)
- Bos taurus (Bovine): NIT2, Omega-amidase NIT2 (Q2T9R6; physiological direction left-to-right; by similarity)
- Danio rerio (Zebrafish) (Brachydanio rerio): nit2, Omega-amidase NIT2 (Q4VBV9; physiological direction left-to-right; by similarity)
- Pongo abelii (Sumatran orangutan) (Pongo pygmaeus abelii): NIT2, Omega-amidase NIT2 (Q5R4L6; physiological direction left-to-right; by similarity)
- Xenopus laevis (African clawed frog): nit2b, Omega-amidase NIT2-B (Q6INI7; physiological direction left-to-right; by similarity); nit2a, Omega-amidase NIT2-A (Q6IR61; physiological direction left-to-right; by similarity)
- Xenopus tropicalis (Western clawed frog) (Silurana tropicalis): nit2, Omega-amidase NIT2 (Q28IE5; physiological direction left-to-right; by similarity)

Literature: PMID:21288482, PMID:19596042
